Organism: Mus musculus
Source: MouseCyc (gene list; steps from MetaCyc)

Steps:
1. pyruvate + L-glutamate <=> L-alanine + 2-oxoglutarate (EC 2.6.1.2)

Genes (2): Gpt2, Gpt

The pathway described above is: alanine biosynthesis II

Identifier: ALANINE-SYN2-PWY
Pathway class: L-alanine Biosynthesis
Part of: superpathway of L-alanine biosynthesis; Methanobacterium thermoautotrophicum biosynthetic metabolism
Expected taxonomic range: Eukaryota; Bacteria
References: PMID 2890623

Summary (from the reference record of this pathway):
Alanine is an essential component of protein (as L-alanine) and peptidoglycan (as a roughly 3:1 mix of D- and L-alanine). Only about a tenth of total alanine synthesized is incorporated into peptidoglycan.

At least three pathways ( L-alanine biosynthesis I, L-alanine biosynthesis II, and L-alanine biosynthesis III) contribute to the synthesis of alanine. The evidence for alanine biosynthesis II comes from cell extract studies and the isolation of the still-unsequenced gene alaB during a screen for genes able to complement an alanine auxotroph [PMID 2890623].
